MNXR190748: Cis-2-Methyl-5-isopropylhexa-2,5-dienoyl-CoA hydro-lyase (m)

Reaction: 3-Hydroxy-2,6-dimethyl-5-methylene-heptanoyl-CoA (MNXM1104611) = cis-2-Methyl-5-isopropylhexa-2,5-dienoyl-CoA (MNXM1363887) + H2O (WATER)
Mass and charge balanced.
EC numbers: 4.2.1.17 (enoyl-CoA hydratase)

The same reaction in each source database:
- BiGG C2M26DCOAHLm (Cis-2-Methyl-5-isopropylhexa-2,5-dienoyl-CoA hydro-lyase (m)): 3-Hydroxy-2,6-dimethyl-5-methylene-heptanoyl-CoA = H2O H2O + Cis-2-Methyl-5-isopropylhexa-2,5-dienoyl-CoA
- BiGG C2M26DCOAHLx (Cis-2-Methyl-5-isopropylhexa-2,5-dienoyl-CoA hydro-lyase (x)): 3-Hydroxy-2,6-dimethyl-5-methylene-heptanoyl-CoA = H2O H2O + Cis-2-Methyl-5-isopropylhexa-2,5-dienoyl-CoA
- KEGG R06411 (3-hydroxy-2,6-dimethyl-5-methylene-heptanoyl-CoA hydro-lyase): cis-2-Methyl-5-isopropylhexa-2,5-dienoyl-CoA + H2O <=> 3-Hydroxy-2,6-dimethyl-5-methylene-heptanoyl-CoA
- ModelSEED rxn04274 (cis-2-Methyl-5-isopropylhexa-2,5-dienoyl-CoA hydro-lyase; 3-hydroxy-2,6-dimethyl-5-methylene-heptanoyl-CoA hydro-lyase; R06411): H2O + cis-2-Methyl-5-isopropylhexa-2,5-dienoyl-CoA = 3-Hydroxy-2,6-dimethyl-5-methylene-heptanoyl-CoA
